MNXR203659: reaction in the MetaNetX namespace

Reaction: AH2 (MNXM1105763) + 3,5-diiodo-L-thyronine (MNXM740423) = iodide (MNXM1371248) + A (MNXM35) + 3-iodo-L-thyronine (MNXM6832)
Not balanced or not checked.
Compounds:
- AH2 (MNXM1105763; chebi:17499), H4*, charge 0, SMILES [H][*]([H])([H])[H]
- 3,5-diiodo-L-thyronine (MNXM740423; chebi:232626), C15H13I2NO4, charge 0, SMILES [NH3+][C@@H](CC1=CC(I)=C(OC2=CC=C(O)C=C2)C(I)=C1)C(=O)[O-]
- iodide (MNXM1371248; chebi:16382), I, charge -1, SMILES [I-]
- A (MNXM35; chebi:13193), H4*, charge 0, SMILES [H][*]([H])([H])[H]
- 3-iodo-L-thyronine (MNXM6832; chebi:232627), C15H14INO4, charge 0, SMILES [NH3+][C@@H](CC1=CC=C(OC2=CC=C(O)C=C2)C(I)=C1)C(=O)[O-]

The same reaction in each source database:
- Rhea 82895: 3-iodo-L-thyronine + iodide + A + H(+) = 3,5-diiodo-L-thyronine + AH2
